C5a-C6a:S2a+*-*+O6a:C5a+O5a-C5a+O6a
KEGG reaction class RC01903 (atom-type changes at the reaction centre, the different atoms and the matched atoms)

## Substrate-product pairs
- 2-Oxoglutarate / 2-Oxoglutaryl-CoA
- alpha-Oxo-benzeneacetic acid / Phenylglyoxylyl-CoA

## Reactions
- Phenylglyoxylyl-CoA + H2O <=> alpha-Oxo-benzeneacetic acid + CoA (R07294)
- 2-Oxoglutaryl-CoA + H2O <=> 2-Oxoglutarate + CoA (R10210)

## Pathways
- Phenylalanine metabolism (rn00360)
- Furfural degradation (rn00365)
- Metabolic pathways (rn01100)
- Microbial metabolism in diverse environments (rn01120)

## Orthologs
- 2-oxoglutaroyl-CoA hydrolase (K16880)
- phenylacetyl-CoA:acceptor oxidoreductase accessory protein (K18360)
- phenylacetyl-CoA:acceptor oxidoreductase [EC:1.17.5.1 3.1.2.25] (K18361)
- phenylacetyl-CoA:acceptor oxidoreductase 27-kDa subunit (K18362)
- phenylacetyl-CoA:acceptor oxidoreductase 26-kDa subunit (K18363)
